# Scalp
Organism: Homo sapiens
Source: UniProt tissue, tissue

Members (9):
- KRT25, KRT26, KRT27, KRT28, KRT31, KRT39, KRT40, KRT78, KRT79